MNXR163545: 4-hydroxyphenylalkanoate adenylyltransferase FadD29

Reaction: 19-(4-hydroxyphenyl)nonadecanoyl-5'-AMP + Acyl-carrier protein = AMP + 19-(4-Hydroxyphenyl)nonadecanoyl-[acp]
Not balanced or not checked.
Compounds:
- 19-(4-hydroxyphenyl)nonadecanoyl-5'-AMP (MNXM162735; chebi:91235), C35H53N5O9P, charge -1, SMILES NC1=NC=NC2=C1N=CN2[C@@H]1O[C@H](COP(=O)([O-])OC(=O)CCCCCCCCCCCCCCCCCCC2=CC=C(O)C=C2)[C@@H](O)[C@H]1O
- Acyl-carrier protein (MNXM740694; keggC:C00229), H4S*, charge 0, SMILES [H]S[*]([H])([H])[H]
- AMP (MNXM728294; chebi:456215), C10H12N5O7P, charge -2, SMILES NC1=NC=NC2=C1N=CN2[C@@H]1O[C@H](COP(=O)([O-])[O-])[C@@H](O)[C@H]1O
- 19-(4-Hydroxyphenyl)nonadecanoyl-[acp] (MNXM743676; keggC:C21507), C25H41O2S*, charge 0, SMILES [*]SC(=O)CCCCCCCCCCCCCCCCCCC1=CC=C(O)C=C1
EC numbers: 6.2.1.51 (4-hydroxyphenylalkanoate adenylyltransferase FadD29)

The same reaction in each source database:
- KEGG R11925: 19-(4-Hydroxyphenyl)nonadecanoyl adenylate + Acyl-carrier protein <=> AMP + 19-(4-Hydroxyphenyl)nonadecanoyl-[acp]
